One lipid class (a kind of 1-O-(alk-1-enyl)-2-acyl-glycero-3-phosphate), from SwissLipids.
SMILES: [O-]P([O-])(=O)OC[C@@H](COC=C/[*])OC([*])=O

Name of this entry: 1-O-(1Z-alkenyl)-2-acyl-sn-glycero-3-phosphate.